Lysine Metabolism in Escherichia coli UTI89
Subsystem of iUTI89_1310, a genome-scale metabolic model of Escherichia coli UTI89. It holds 3 reactions and 3 genes.

1. Piperideine dehydrogenase, EC 1.5.1
   2 H2O + NAD+ + Piperideine → 5-Aminopentanoate + H+ + NADH  (cytosol)
   Genes: yhaE [UTI89_C3556]
   MetaNetX MNXR103138

2. Glutarate-semialdehyde:NAD+ oxidoreductase, EC 1.2.1.20
   H2O + NAD+ + 5-Oxopentanoate ⇌ Glutarate + 2 H+ + NADH  (cytosol)
   Genes: gabD [UTI89_C3016]
   Rhea 12065, 12064; KEGG R02401; MetaNetX MNXR102248

3. Glutaryl-CoA synthetase, EC 6.2.1.6
   ATP + CoA + Glutarate → ADP + Glutaryl-CoA mitochondria + Phosphate  (cytosol)
   Genes: sucD [UTI89_C0724]
   Rhea 14172, 14169; KEGG R02402; MetaNetX MNXR100212